Ribavirin
Mus musculus, Comparative Toxicogenomics Database, MeSH D012254

Ribavirin results in increased expression of protein:
- Ifng, Il2 (PMID 10770762)
- Trp53 (PMID 33577917)

Ribavirin results in decreased expression of protein:
- Il10 (PMID 10770762)
- Prmt5 (PMID 33577917)

Ribavirin results in decreased secretion of protein:
- Vegfa (PMID 34919946)

Effects on cell and tissue processes:
- Ribavirin results in decreased cell population proliferation, in Lung, Cell Line, Tumor (PMID 36529159)
- Ribavirin results in decreased cellular metabolic process, in Hepatocytes, Cell Line, Tumor (PMID 34919946)
- Ribavirin results in decreased cellular metabolic process, in Lung, Cell Line, Tumor (PMID 36529159)
- Ribavirin results in decreased embryonic morphogenesis, in Embryoid Bodies, Cells, Cultured (PMID 26385866)
- Ribavirin results in increased negative regulation of cell population proliferation, in Embryoid Bodies, Cells, Cultured (PMID 26385866)
- Ribavirin affects regulation of cytokine production involved in immune response, in T-Lymphocytes (PMID 9780043)
- [Ribavirin affects regulation of T-helper 1 cell cytokine production] which affects regulation of humoral immune response mediated by circulating immunoglobulin, in Th2 Cells, Antibody-Producing Cells (PMID 9780043)
- [Ribavirin affects regulation of T-helper 2 cell cytokine production] which affects regulation of humoral immune response mediated by circulating immunoglobulin, in Th2 Cells, Antibody-Producing Cells (PMID 9780043)
- Ribavirin results in decreased viral RNA genome replication (PMID 27303697)
